Relations of Homo sapiens HS3ST2 in Recon X, through Pathway Commons
Pathway Commons derived these pairs by rule from the database's reactions. Any PMIDs belong to those reactions, and may not test the pair.

HS3ST2 catalyses a step that follows the step catalysed by HS3ST1 [PMID 9346953, 9988767, 9988768, 12138164, 12512855, 12740361]; HS3ST4 [PMID 9346953, 9988767, 9988768, 12138164, 12512855, 12740361]; HS3ST5 [PMID 9346953, 9988767, 9988768, 12138164, 12512855, 12740361]; SLC35B2 [PMID 8619989, 9346953, 9988767, 9988768, 12138164, 12512855 and 3 more].
HS3ST2 catalyses a step that precedes the step catalysed by HS3ST3A1 [PMID 9346953, 9988767, 9988768, 10608887, 12138164, 12512855 and 2 more]; HS3ST3B1 [PMID 9346953, 9988767, 9988768, 10608887, 12138164, 12512855 and 2 more]; HS3ST4 [PMID 9346953, 9988767, 9988768, 10608887, 12138164, 12512855 and 2 more].
HS3ST2 controls consumption of 3'-phosphonato-5'-adenylyl sulfate(4-) [PMID 9346953, 9988767, 9988768, 12138164, 12512855, 12740361].
HS3ST2 controls production of adenosine 3',5'-bismonophosphate(4-) [PMID 9346953, 9988767, 9988768, 12138164, 12512855, 12740361].